Eef2: innate immunity interactions
Curated in InnateDB. Organism: Mus musculus.

- CUL1 interacts with Eef2 (physical association). affinity chromatography technology, fibroblast, embryonic fibroblast cell line, PMID 11337588
- Eed interacts with Eef2 (physical association). coimmunoprecipitation, stem cell, embryo, PMID 24457600; affinity chromatography technology, PMID 24457600
- Tal1 interacts with Eef2 (physical association; Eef2 dna). chromatin immunoprecipitation assay, hematopoietic progenitor cell, hematopoietic cell line, PMID 19346495